CRMP1: pathway-derived functional interactions
Reactome functional interaction network. Organism: Homo sapiens.

- CRMP1 is acted on by [catalysis, same complex, shared input] CDK5, CDK5R1, FES, FYN, NRP1, PLXNA1, PLXNA2, PLXNA3, PLXNA4, SEMA3A.
- CRMP1 is acted on by [catalysis] GSK3B.